BioModels BIOMD0000000990, file Ligand_degradation_kinetics_25pM.xml: Strasen2018 – TGFβ SMAD Signalling - Degradation of 25pM ligand (TGFβ)

MOdel simulates 25pM ligand degradation kinetics as shown in Figure 4D

Compartments: cyt (size 2); nuc (size 1)

Species
- TGFb_R1_surface [cyt]: initial 16.1097
- TGFb_R2_surface [cyt]: initial 6.94112
- TGFb_R1_endo [cyt]: initial 18.7631
- TGFb_R2_endo [cyt]: initial 28.0581
- TGFb [cyt]: initial 25
- TGFb_In [cyt]: initial 0
- Active_R2 [cyt]: initial 0
- Active_Rec [cyt]: initial 0
- Active_Rec_endo [cyt]: initial 0
- Inactive_Rec [cyt]: initial 0
- pS2_c [cyt]: initial 0
- S2_c [cyt]: initial 638.643
- S4_c [cyt]: initial 460.476
- pS2_pS2_S4_c [cyt]: initial 0
- pS2_pS2_pS2_c [cyt]: initial 0
- Smad7mRNA [cyt]: initial 0.0564201
- S7 [cyt]: initial 12.0434
- Smad7mRNA1 [nuc]: initial 0.367083
- pS2_n [nuc]: initial 0
- pS2_pS2_S4_n [nuc]: initial 0
- pS2_pS2_pS2_n [nuc]: initial 0
- S2_n [nuc]: initial 237.399
- S4_n [nuc]: initial 169.417

Reactions
1. reaction1: TGFb [cyt] => (nothing)
   modifier: TGFb_R2_surface [cyt] (raises the rate)
   rate = cyt * Function_for_reaction1_0(TGFb, TGFb_R2_surface, k_medium, kf_R2_activation)
2. reaction2: TGFb_R2_surface [cyt] => (nothing)
   modifier: TGFb [cyt] (raises the rate)
   rate = cyt * Function_for_reaction2_0(TGFb, TGFb_R2_surface, kf_R2_activation)
3. reaction3: (nothing) => Active_R2 [cyt]
   modifiers: TGFb [cyt] (raises the rate), TGFb_R2_surface [cyt] (raises the rate)
   rate = cyt * Function_for_reaction3_0(TGFb, TGFb_R2_surface, kf_R2_activation)
4. reaction4: Active_R2 [cyt] => (nothing)
   rate = cyt * Function_for_reaction4_0(Active_R2, index_kb_R2, kf_R2_activation)
5. reaction5: (nothing) => TGFb_R2_surface [cyt]
   modifier: Active_R2 [cyt] (raises the rate)
   rate = cyt * Function_for_reaction5_0(Active_R2, index_kb_R2, kf_R2_activation)
6. reaction6: (nothing) => TGFb [cyt]
   modifier: Active_R2 [cyt] (raises the rate)
   rate = cyt * Function_for_reaction6_0(Active_R2, index_kb_R2, k_medium, kf_R2_activation)
7. reaction7: TGFb_R1_surface [cyt] + Active_R2 [cyt] => Active_Rec [cyt]
   rate = cyt * kf_R1_activation * TGFb_R1_surface * Active_R2
8. reaction8: Active_Rec [cyt] => TGFb_R1_surface [cyt] + Active_R2 [cyt]
   rate = cyt * Function_for_reaction8_0(Active_Rec, index_kb_R1, kf_R1_activation)
9. reaction9: Active_Rec_endo [cyt] => TGFb_R1_endo [cyt] + TGFb_In [cyt]
   rate = cyt * kdeg_R2 * Active_Rec_endo
10. reaction10: Active_Rec_endo [cyt] => TGFb_R2_endo [cyt] + TGFb_In [cyt]
   rate = cyt * kdeg_R1 * Active_Rec_endo
11. reaction11: Active_Rec_endo [cyt] => TGFb_R1_endo [cyt] + TGFb_R2_endo [cyt]
   rate = cyt * kin_deg_Ligand * Active_Rec_endo
12. reaction12: TGFb_R1_endo [cyt] => (nothing)
   rate = cyt * kdeg_R1 * TGFb_R1_endo
13. reaction13: TGFb_R2_endo [cyt] => (nothing)
   rate = cyt * kdeg_R2 * TGFb_R2_endo
14. reaction14: Active_Rec [cyt] + S7 [cyt] => Inactive_Rec [cyt]
   rate = cyt * kf_Seq_S7_Rec * Active_Rec * S7
15. reaction15: Inactive_Rec [cyt] => Active_Rec [cyt] + S7 [cyt]
   rate = cyt * Function_for_reaction15_0(Inactive_Rec, index_seq_kb, kf_Seq_S7_Rec)
16. reaction16: Inactive_Rec [cyt] => TGFb_R1_surface [cyt] + TGFb_R2_surface [cyt] + S7 [cyt]
   rate = cyt * Function_for_reaction16_0(Inactive_Rec, index_induced_ligand_deg, kin_deg_Ligand)
17. reaction17: Inactive_Rec [cyt] => TGFb_R1_surface [cyt] + TGFb_In [cyt] + S7 [cyt]
   rate = cyt * Function_for_reaction17_0(Inactive_Rec, index_induced_R2_deg, kdeg_R2)
18. reaction18: TGFb_R1_surface [cyt] => TGFb_R1_endo [cyt]
   rate = cyt * k_in_1 * TGFb_R1_surface
19. reaction19: TGFb_R2_surface [cyt] => TGFb_R2_endo [cyt]
   rate = cyt * k_in_2 * TGFb_R2_surface
20. reaction20: TGFb_R1_endo [cyt] => TGFb_R1_surface [cyt]
   rate = cyt * Function_for_reaction20_0(TGFb_R1_endo, index_k_out_1_relative_speed, k_in_1)
21. reaction21: TGFb_R2_endo [cyt] => TGFb_R2_surface [cyt]
   rate = cyt * Function_for_reaction21_0(TGFb_R2_endo, index_k_out_2_relative_speed, k_in_2)
22. reaction22: Active_Rec [cyt] => Active_Rec_endo [cyt]
   rate = cyt * Function_for_reaction22_0(Active_Rec, index_active_Rec_internalize, k_in_1)
23. reaction23: Active_Rec_endo [cyt] => TGFb_R1_endo [cyt] + TGFb_R2_endo [cyt] + TGFb_In [cyt]
   rate = cyt * k_disso_Active_Rec * Active_Rec_endo
24. reaction24: TGFb_In [cyt] => (nothing)
   rate = cyt * kin_deg_Ligand * TGFb_In
25. reaction25: S2_c [cyt] => pS2_c [cyt]
   modifier: Active_Rec_endo [cyt] (raises the rate)
   rate = cyt * Function_for_reaction25_0(Active_Rec_endo, S2_c, k_phosphorylation)
26. reaction26: 2 pS2_c [cyt] + S4_c [cyt] => pS2_pS2_S4_c [cyt]
   rate = cyt * kf_trimmer * pS2_c^2 * S4_c
27. reaction27: pS2_pS2_S4_c [cyt] => 2 pS2_c [cyt] + S4_c [cyt]
   rate = cyt * kb_trimmer * pS2_pS2_S4_c
28. reaction28: 2 pS2_n [nuc] + S4_n [nuc] => pS2_pS2_S4_n [nuc]
   rate = nuc * kf_trimmer * pS2_n^2 * S4_n
29. reaction29: pS2_pS2_S4_n [nuc] => 2 pS2_n [nuc] + S4_n [nuc]
   rate = nuc * kb_trimmer * pS2_pS2_S4_n
30. reaction30: 3 pS2_c [cyt] => pS2_pS2_pS2_c [cyt]
   rate = cyt * Function_for_reaction30_0(index_kf_homotrimer, kf_trimmer, pS2_c)
31. reaction31: 3 pS2_n [nuc] => pS2_pS2_pS2_n [nuc]
   rate = nuc * Function_for_reaction31_0(index_kf_homotrimer, kf_trimmer, pS2_n)
32. reaction32: pS2_pS2_pS2_n [nuc] => 3 pS2_n [nuc]
   rate = nuc * Function_for_reaction32_0(index_kb_homotrimer, kb_trimmer, pS2_pS2_pS2_n)
33. reaction33: pS2_pS2_pS2_c [cyt] => 3 pS2_c [cyt]
   rate = cyt * Function_for_reaction33_0(index_kb_homotrimer, kb_trimmer, pS2_pS2_pS2_c)
34. reaction34: S2_c [cyt] => S2_n [nuc]
   rate = Function_for_reaction34_0(S2_c, S2_import_to_nuc, cyt)
35. reaction35: S2_n [nuc] => S2_c [cyt]
   rate = Function_for_reaction35_0(S2_export_from_nuc, S2_n, nuc)
36. reaction36: S4_c [cyt] => S4_n [nuc]
   rate = Function_for_reaction36_0(S4_c, S4_import_to_nuc, cyt)
37. reaction37: S4_n [nuc] => S4_c [cyt]
   rate = Function_for_reaction37_0(S4_export_from_nuc, S4_n, nuc)
38. reaction38: pS2_c [cyt] => pS2_n [nuc]
   rate = Function_for_reaction38_0(S2_import_to_nuc, cyt, pS2_c)
39. reaction39: pS2_n [nuc] => pS2_c [cyt]
   rate = Function_for_reaction39_0(S2_export_from_nuc, nuc, pS2_n)
40. reaction40: pS2_pS2_S4_c [cyt] => pS2_pS2_S4_n [nuc]
   rate = Function_for_reaction40_0(Trimer_import_to_nuc, cyt, pS2_pS2_S4_c)
41. reaction41: pS2_pS2_pS2_c [cyt] => pS2_pS2_pS2_n [nuc]
   rate = Function_for_reaction41_0(Trimer_import_to_nuc, cyt, pS2_pS2_pS2_c)
42. reaction42: pS2_n [nuc] => S2_n [nuc]
   rate = nuc * k_Dephos * pS2_n
43. reaction43: pS2_pS2_S4_n [nuc] => pS2_n [nuc] + S2_n [nuc] + S4_n [nuc]
   rate = nuc * Function_for_reaction43_0(index_trimer_dephos, k_Dephos, pS2_pS2_S4_n)
44. reaction44: (nothing) => S2_c [cyt]
   rate = cyt * Function_for_reaction44_0(S2_export_from_nuc, S2_import_to_nuc, S2_total, kdeg_S2)
45. reaction45: (nothing) => S4_c [cyt]
   rate = cyt * Function_for_reaction45_0(S4_export_from_nuc, S4_import_to_nuc, S4_total, kdeg_S4)
46. reaction46: (nothing) => TGFb_R1_surface [cyt]
   rate = cyt * Function_for_reaction46_0(R1_total, index_k_out_1_relative_speed, k_in_1, kdeg_R1)
47. reaction47: (nothing) => TGFb_R2_surface [cyt]
   rate = cyt * Function_for_reaction47_0(R2_total, index_k_out_2_relative_speed, k_in_2, kdeg_R2)
48. reaction50: (nothing) => Smad7mRNA1 [nuc]
   modifier: pS2_pS2_S4_n [nuc] (raises the rate)
   rate = nuc * Function_for_reaction50(K_mran, hill_fact1, k_induced_S7_production, mRNA_prod, pS2_pS2_S4_n)
49. reaction51: Smad7mRNA1 [nuc] => Smad7mRNA [cyt]
   rate = Function_for_reaction51_0(Smad7mRNA1, export_cytoplasm, nuc)
50. reaction52: (nothing) => S7 [cyt]
   modifier: Smad7mRNA [cyt] (raises the rate)
   rate = cyt * Function_for_reaction52_0(Smad7mRNA, k_S7_protein)
51. reaction53: S2_c [cyt] => (nothing)
   rate = cyt * kdeg_S2 * S2_c
52. reaction54: S2_n [nuc] => (nothing)
   rate = nuc * kdeg_S2 * S2_n
53. reaction55: pS2_n [nuc] => (nothing)
   rate = nuc * kdeg_S2 * pS2_n
54. reaction56: pS2_c [cyt] => (nothing)
   rate = cyt * kdeg_S2 * pS2_c
55. reaction57: S4_c [cyt] => (nothing)
   rate = cyt * kdeg_S4 * S4_c
56. reaction58: S4_n [nuc] => (nothing)
   rate = nuc * kdeg_S4 * S4_n
57. reaction59: pS2_pS2_S4_c [cyt] => pS2_c [cyt] + S4_c [cyt]
   rate = cyt * kdeg_S2 * pS2_pS2_S4_c
58. reaction60: pS2_pS2_S4_c [cyt] => 2 pS2_c [cyt]
   rate = cyt * kdeg_S4 * pS2_pS2_S4_c
59. reaction61: pS2_pS2_pS2_c [cyt] => 2 pS2_c [cyt]
   rate = cyt * kdeg_S2 * pS2_pS2_pS2_c
60. reaction62: pS2_pS2_S4_n [nuc] => pS2_n [nuc] + S4_n [nuc]
   rate = nuc * kdeg_S2 * pS2_pS2_S4_n
61. reaction63: pS2_pS2_S4_n [nuc] => 2 pS2_n [nuc]
   rate = nuc * kdeg_S4 * pS2_pS2_S4_n
62. reaction64: pS2_pS2_pS2_n [nuc] => 2 pS2_n [nuc]
   rate = nuc * kdeg_S2 * pS2_pS2_pS2_n
63. reaction65: Smad7mRNA1 [nuc] => (nothing)
   rate = nuc * kmRNA1deg_S7 * Smad7mRNA1
64. reaction66: Smad7mRNA [cyt] => (nothing)
   rate = cyt * kmRNAdeg_S7 * Smad7mRNA
65. reaction67: S7 [cyt] => (nothing)
   rate = cyt * kdeg_S7 * S7

Rules and equations
- NUC_CYT_SMAD2 = (2 * pS2_pS2_S4_n + S2_n + pS2_n + 3 * pS2_pS2_pS2_n) / (2 * pS2_pS2_S4_c + S2_c + pS2_c + 3 * pS2_pS2_pS2_c)

Functions
- Function_for_reaction1_0(TGFb, TGFb_R2_surface, k_medium, kf_R2_activation) = TGFb * TGFb_R2_surface * kf_R2_activation / k_medium
- Function_for_reaction15_0(Inactive_Rec, index_seq_kb, kf_Seq_S7_Rec) = Inactive_Rec * index_seq_kb * kf_Seq_S7_Rec
- Function_for_reaction43_0(index_trimer_dephos, k_Dephos, pS2_pS2_S4_n) = index_trimer_dephos * k_Dephos * pS2_pS2_S4_n
- Function_for_reaction8_0(Active_Rec, index_kb_R1, kf_R1_activation) = Active_Rec * index_kb_R1 * kf_R1_activation
- Function_for_reaction16_0(Inactive_Rec, index_induced_ligand_deg, kin_deg_Ligand) = Inactive_Rec * index_induced_ligand_deg * kin_deg_Ligand
- Function_for_reaction4_0(Active_R2, index_kb_R2, kf_R2_activation) = Active_R2 * index_kb_R2 * kf_R2_activation
- Function_for_reaction3_0(TGFb, TGFb_R2_surface, kf_R2_activation) = TGFb * TGFb_R2_surface * kf_R2_activation
- Function_for_reaction46_0(R1_total, index_k_out_1_relative_speed, k_in_1, kdeg_R1) = R1_total * k_in_1 * kdeg_R1^2 / (k_in_1 * kdeg_R1 + kdeg_R1^2 + index_k_out_1_relative_speed * k_in_1 * kdeg_R1)
- Function_for_reaction38_0(S2_import_to_nuc, cyt, pS2_c) = cyt * S2_import_to_nuc * pS2_c
- Function_for_reaction22_0(Active_Rec, index_active_Rec_internalize, k_in_1) = Active_Rec * index_active_Rec_internalize * k_in_1
- Function_for_reaction5_0(Active_R2, index_kb_R2, kf_R2_activation) = Active_R2 * index_kb_R2 * kf_R2_activation
- Function_for_reaction6_0(Active_R2, index_kb_R2, k_medium, kf_R2_activation) = Active_R2 * index_kb_R2 * kf_R2_activation / k_medium
- Function_for_reaction51_0(Smad7mRNA1, export_cytoplasm, nuc) = nuc * Smad7mRNA1 * export_cytoplasm
- Function_for_reaction44_0(S2_export_from_nuc, S2_import_to_nuc, S2_total, kdeg_S2) = S2_total * (S2_import_to_nuc * kdeg_S2 + S2_export_from_nuc * kdeg_S2 + kdeg_S2^2) / (2 * S2_import_to_nuc + S2_export_from_nuc + kdeg_S2)
- Function_for_reaction2_0(TGFb, TGFb_R2_surface, kf_R2_activation) = TGFb * TGFb_R2_surface * kf_R2_activation
- Function_for_reaction30_0(index_kf_homotrimer, kf_trimmer, pS2_c) = index_kf_homotrimer * kf_trimmer * pS2_c^3
- Function_for_reaction17_0(Inactive_Rec, index_induced_R2_deg, kdeg_R2) = Inactive_Rec * index_induced_R2_deg * kdeg_R2
- Function_for_reaction31_0(index_kf_homotrimer, kf_trimmer, pS2_n) = index_kf_homotrimer * kf_trimmer * pS2_n^3
- Function_for_reaction20_0(TGFb_R1_endo, index_k_out_1_relative_speed, k_in_1) = TGFb_R1_endo * index_k_out_1_relative_speed * k_in_1
- Function_for_reaction21_0(TGFb_R2_endo, index_k_out_2_relative_speed, k_in_2) = TGFb_R2_endo * index_k_out_2_relative_speed * k_in_2
- Function_for_reaction35_0(S2_export_from_nuc, S2_n, nuc) = nuc * S2_n * S2_export_from_nuc
- Function_for_reaction32_0(index_kb_homotrimer, kb_trimmer, pS2_pS2_pS2_n) = index_kb_homotrimer * kb_trimmer * pS2_pS2_pS2_n
- Function_for_reaction47_0(R2_total, index_k_out_2_relative_speed, k_in_2, kdeg_R2) = R2_total * k_in_2 * kdeg_R2^2 / (k_in_2 * kdeg_R2 + kdeg_R2^2 + index_k_out_2_relative_speed * k_in_2 * kdeg_R2)
- Function_for_reaction39_0(S2_export_from_nuc, nuc, pS2_n) = nuc * S2_export_from_nuc * pS2_n
- Function_for_reaction33_0(index_kb_homotrimer, kb_trimmer, pS2_pS2_pS2_c) = index_kb_homotrimer * kb_trimmer * pS2_pS2_pS2_c
- Function_for_reaction41_0(Trimer_import_to_nuc, cyt, pS2_pS2_pS2_c) = cyt * Trimer_import_to_nuc * pS2_pS2_pS2_c
- Function_for_reaction45_0(S4_export_from_nuc, S4_import_to_nuc, S4_total, kdeg_S4) = S4_total * (S4_import_to_nuc * kdeg_S4 + S4_export_from_nuc * kdeg_S4 + kdeg_S4^2) / (2 * S4_import_to_nuc + S4_export_from_nuc + kdeg_S4)
- Function_for_reaction40_0(Trimer_import_to_nuc, cyt, pS2_pS2_S4_c) = cyt * Trimer_import_to_nuc * pS2_pS2_S4_c
- Function_for_reaction37_0(S4_export_from_nuc, S4_n, nuc) = nuc * S4_n * S4_export_from_nuc
- Function_for_reaction36_0(S4_c, S4_import_to_nuc, cyt) = cyt * S4_c * S4_import_to_nuc
- Function_for_reaction34_0(S2_c, S2_import_to_nuc, cyt) = cyt * S2_c * S2_import_to_nuc
- Function_for_reaction52_0(Smad7mRNA, k_S7_protein) = Smad7mRNA * k_S7_protein
- Function_for_reaction25_0(Active_Rec_endo, S2_c, k_phosphorylation) = Active_Rec_endo * S2_c * k_phosphorylation
- Function_for_reaction50(K_mran, hill_fact1, k_induced_S7_production, mRNA_prod, pS2_pS2_S4_n) = mRNA_prod + k_induced_S7_production * pS2_pS2_S4_n^hill_fact1 / (K_mran^hill_fact1 + pS2_pS2_S4_n^hill_fact1)

Parameters
K_mran = 223.595; R1_total = 34.8728; R2_total = 34.9992; S2_export_from_nuc = 1.9987; S2_import_to_nuc = 0.371577; S2_total = 876.042; S4_export_from_nuc = 0.196811; S4_import_to_nuc = 0.0370885; S4_total = 629.893; Trimer_import_to_nuc = 0.144033; export_cytoplasm = 0.0304371; hill_fact1 = 3.98593
index_active_Rec_internalize = 0.537381; index_induced_R2_deg = 1.00038; index_induced_ligand_deg = 2.72107; index_k_out_1_relative_speed = 0.566652; index_k_out_2_relative_speed = 0.245785; index_kb_R1 = 1.6123; index_kb_R2 = 8.70468; index_kb_homotrimer = 0.0164056; index_kf_homotrimer = 4.48446; index_seq_kb = 0.000881183; index_trimer_dephos = 2.60999; k5 = 47
k_Dephos = 0.139418; k_S7_protein = 0.21827; k_disso_Active_Rec = 0.00103715; k_in_1 = 0.200921; k_in_2 = 0.625805; k_induced_S7_production = 4.99901; k_medium = 2018.93; k_phosphorylation = 0.0701274; kb_trimmer = 1.60762; kdeg_R1 = 0.0586555; kdeg_R2 = 0.00100039; kdeg_S2 = 0.000514148
kdeg_S4 = 0.00480203; kdeg_S7 = 0.00102254; kf_R1_activation = 4.98548; kf_R2_activation = 4.95555; kf_Seq_S7_Rec = 0.882167; kf_trimmer = 4.8143; kin_deg_Ligand = 0.720198; kmRNA1deg_S7 = 0.00521889; kmRNAdeg_S7 = 0.0990155; mRNA_prod = 0.0130887; TGFb_LIGAND_Dose = 25

Initial assignments
- TGFb_R1_surface = R1_total * kdeg_R1 * (kdeg_R1 + index_k_out_1_relative_speed * k_in_1) / (k_in_1 * kdeg_R1 + kdeg_R1^2 + index_k_out_1_relative_speed * k_in_1 * kdeg_R1)
- TGFb_R2_surface = R2_total * kdeg_R2 * (kdeg_R2 + index_k_out_2_relative_speed * k_in_2) / (k_in_2 * kdeg_R2 + kdeg_R2^2 + index_k_out_2_relative_speed * k_in_2 * kdeg_R2)
- TGFb_R1_endo = R1_total * k_in_1 * kdeg_R1 / (k_in_1 * kdeg_R1 + kdeg_R1^2 + index_k_out_1_relative_speed * k_in_1 * kdeg_R1)
- TGFb_R2_endo = R2_total * k_in_2 * kdeg_R2 / (k_in_2 * kdeg_R2 + kdeg_R2^2 + index_k_out_2_relative_speed * k_in_2 * kdeg_R2)
- TGFb = TGFb_LIGAND_Dose
- S2_c = S2_total * (S2_export_from_nuc + kdeg_S2) / (2 * S2_import_to_nuc + S2_export_from_nuc + kdeg_S2)
- S4_c = S4_total * (S4_export_from_nuc + kdeg_S4) / (2 * S4_import_to_nuc + S4_export_from_nuc + kdeg_S4)
- Smad7mRNA = export_cytoplasm * mRNA_prod / (2 * kmRNAdeg_S7 * (export_cytoplasm + kmRNA1deg_S7))
- S7 = export_cytoplasm * k_S7_protein * mRNA_prod / (2 * kdeg_S7 * kmRNAdeg_S7 * (export_cytoplasm + kmRNA1deg_S7))
- Smad7mRNA1 = mRNA_prod / (export_cytoplasm + kmRNA1deg_S7)
- S2_n = 2 * S2_total * S2_import_to_nuc / (2 * S2_import_to_nuc + S2_export_from_nuc + kdeg_S2)
- S4_n = 2 * S4_total * S4_import_to_nuc / (2 * S4_import_to_nuc + S4_export_from_nuc + kdeg_S4)